DNA-directed RNA polymerase I complex
Organism: Saccharomyces cerevisiae S288C
Source: CYC2008 curated catalogue

Subunits:
RPA12
RPA135
RPA14
RPA190
RPA34
RPA43
RPA49
RPB10
RPB5
RPB8
RPC10
RPC19
RPC40
RPO26

Method: Co-crystal Structure
References: PMID 8334985